PRL: innate immunity interactions
Curated in InnateDB. Organism: Homo sapiens.

- PRL physically associates with PRLR (physical association). x-ray crystallography, PMID 21889455